# References for The Sigma2 Receptor or TMEM97 (S2R) Family (TC 8.A.93)

Alon, A., H.R. Schmidt, M.D. Wood, J.J. Sahn, S.F. Martin, and A.C. Kruse. (2017). Identification of the gene that codes for the σ2 receptor. Proc. Natl. Acad. Sci. USA. [Epub: Ahead of Print]
Di Sessa, A., S. Guarino, A.P. Passaro, L. Liguori, G.R. Umano, G. Cirillo, E. Miraglia Del Giudice, and P. Marzuillo. (2021). NAFLD and renal function in children: is there a genetic link? Expert Rev Gastroenterol Hepatol 1-10. [Epub: Ahead of Print]
Ehrhardt, N., M.E. Doche, S. Chen, H.Z. Mao, M.T. Walsh, C. Bedoya, M. Guindi, W. Xiong, J. Ignatius Irudayam, J. Iqbal, S. Fuchs, S.W. French, M. Mahmood Hussain, M. Arditi, V. Arumugaswami, and M. Péterfy. (2017). Hepatic Tm6sf2 overexpression affects cellular ApoB-trafficking, plasma lipid levels, hepatic steatosis and atherosclerosis. Hum Mol Genet 26: 2719-2731.
Intagliata, S., A. Sharma, T.I. King, C. Mesangeau, M. Seminerio, F.T. Chin, L.L. Wilson, R.R. Matsumoto, J.P. McLaughlin, B.A. Avery, and C.R. McCurdy. (2020). Discovery of a Highly Selective Sigma-2 Receptor Ligand, 1-(4-(6,7-Dimethoxy-3,4-dihydroisoquinolin-2(1H)-yl)butyl)-3-methyl-1H-benzo[d]imidazol-2(3H)-one (CM398), with Drug-Like Properties and Antinociceptive Effects In Vivo. AAPS J 22: 94.
Kim, F.J. and G.W. Pasternak. (2017). Cloning the sigma2 receptor: Wandering 40 years to find an identity. Proc. Natl. Acad. Sci. USA. [Epub: Ahead of Print]
Kim, F.J., I. Kovalyshyn, M. Burgman, C. Neilan, C.C. Chien, and G.W. Pasternak. (2010). Sigma 1 receptor modulation of G-protein-coupled receptor signaling: potentiation of opioid transduction independent from receptor binding. Mol Pharmacol 77: 695-703.
Lee, K.J., J.S. Moon, N.Y. Kim, and J.S. Ko. (2022). Effects of PNPLA3, TM6SF2 and SAMM50 on the development and severity of non-alcoholic fatty liver disease in children. Pediatr Obes 17: e12852.
Li, T.T., T.H. Li, J. Peng, B. He, L.S. Liu, D.H. Wei, Z.S. Jiang, X.L. Zheng, and Z.H. Tang. (2018). TM6SF2: A novel target for plasma lipid regulation. Atherosclerosis 268: 170-176.
Liu, J., H.N. Ginsberg, and G. Reyes-Soffer. (2024). Basic and translational evidence supporting the role of TM6SF2 in VLDL metabolism. Curr Opin Lipidol 35: 157-161.
Longo, M., M. Meroni, E. Paolini, V. Erconi, F. Carli, F. Fortunato, D. Ronchi, R. Piciotti, S. Sabatini, C. Macchi, A. Alisi, L. Miele, G. Soardo, G.P. Comi, L. Valenti, M. Ruscica, A.L. Fracanzani, A. Gastaldelli, and P. Dongiovanni. (2021). TM6SF2/PNPLA3/MBOAT7 Loss-of-Function Genetic Variants Impact on NAFLD Development and Progression Both in Patients and in In Vitro Models. Cell Mol Gastroenterol Hepatol 13: 759-788. [Epub: Ahead of Print]
Mao, D., X. Zhang, Z. Wang, G. Xu, and Y. Zhang. (2022). TMEM97 is transcriptionally activated by YY1 and promotes colorectal cancer progression via the GSK-3β/β-catenin signaling pathway. Hum Cell 35: 1535-1546.
Maxfield, F.R., D.B. Iaea, and N.H. Pipalia. (2016). Role of STARD4 and NPC1 in intracellular sterol transport. Biochem. Cell Biol. 94: 499-506.
Oyer, H.M., C.M. Sanders, and F.J. Kim. (2019). Small-Molecule Modulators of Sigma1 and Sigma2/TMEM97 in the Context of Cancer: Foundational Concepts and Emerging Themes. Front Pharmacol 10: 1141.
Quadir, S.G., S.M. Tanino, C.D. Rohl, J.J. Sahn, E.J. Yao, L.D.R. Cruz, P. Cottone, S.F. Martin, and V. Sabino. (2020). The Sigma-2 receptor / transmembrane protein 97 (σ2R/TMEM97) modulator JVW-1034 reduces heavy alcohol drinking and associated pain states in male mice. Neuropharmacology 108409. [Epub: Ahead of Print]
Rivera-Iñiguez, I., A. Panduro, S. Roman, and K. González-Aldaco. (2022). What do we know about nutrient-based strategies targeting molecular mechanisms associated with obesity-related fatty liver disease? Ann Hepatol 28: 100874. [Epub: Ahead of Print]
Schmidt, H.R., S. Zheng, E. Gurpinar, A. Koehl, A. Manglik, and A.C. Kruse. (2016). Crystal structure of the human σ1 receptor. Nature 532: 527-530.
Tam, W.Y., L. Jiang, and K.M. Kwan. (2015). Transmembrane 6 superfamily 1 (Tm6sf1) is a novel lysosomal transmembrane protein. Protoplasma 252: 977-983.
Tenta, M., J. Eguchi, and J. Wada. (2022). Roles of Transmembrane Protein 97 (TMEM97) in Adipose Tissue and Skeletal Muscle. Acta Med Okayama 76: 235-245.
Thomas, J.D., C.G. Longen, H.M. Oyer, N. Chen, C.M. Maher, J.M. Salvino, B. Kania, K.N. Anderson, W.F. Ostrander, K.E. Knudsen, and F.J. Kim. (2017). Sigma1 Targeting to Suppress Aberrant Androgen Receptor Signaling in Prostate Cancer. Cancer Res 77: 2439-2452.
Yousuf, M.S., J.J. Sahn, E.T. David, S. Shiers, D.M. Royer, C.D. Garcia, J. Zhang, V.M. Hong, A. Ahmad, B.J. Kolber, D.J. Liebl, S.F. Martin, and T.J. Price. (2023). Validation of σ R/TMEM97 as a neuropathic pain target: Specificity, human expression and mechanism of action. bioRxiv.
Yousuf, M.S., J.J. Sahn, H. Yang, E.T. David, S. Shiers, M. Mancilla Moreno, J. Iketem, D.M. Royer, C.D. Garcia, J. Zhang, V.M. Hong, S.M. Mian, A. Ahmad, B.J. Kolber, D.J. Liebl, S.F. Martin, and T.J. Price. (2023). Highly specific σR/TMEM97 ligand FEM-1689 alleviates neuropathic pain and inhibits the integrated stress response. Proc. Natl. Acad. Sci. USA 120: e2306090120.